CHIC2 (Homo sapiens): relations recorded in Comparative Toxicogenomics Database
Gene-to-gene relations here were derived automatically, often by joining two papers through a shared chemical. They need not mean that one gene acts on the other.

CHIC2 has its expression controlled by INS [PMID 28628672].
CHIC2 is affected by 3-isobutyl-1-methyl-7H-xanthine [PMID 28628672]; 4,4'-sulfonyldiphenol [PMID 28628672]; Arsenic [PMID 35994080]; Copper [PMID 20971185]; Lactic Acid [PMID 30851411]; N(alpha)-methyl-L-tryptophan [PMID 31054353]; Silver [PMID 26014281]; aflatoxin B1 [PMID 27153756]; aristolochic acid A [PMID 33212167]; atrazine [PMID 22378314]; benzo[a]pyrene [PMID 21632981]; bisphenol A [PMID 29275510, 30903817]; bisphenol F [PMID 28628672]; calcitriol [PMID 16002434]; carbamazepine [PMID 25979313]; chloropicrin [PMID 26352163]; cisplatin [PMID 27392435]; cobalt dichloride [PMID 19376846]; copper(II) sulfate [PMID 19549813]; crocidolite asbestos [PMID 18687144]; cyclosporin A [PMID 20106945, 21632981, 25562108]; dexamethasone [PMID 28628672]; ethyl methanesulfonate [PMID 23649840]; formaldehyde [PMID 23649840]; hydrogen peroxide [PMID 21179406].
CHIC2 is affected by indometacin [PMID 28628672]; methyl methanesulfonate [PMID 23649840]; ozone [PMID 35430440]; phenobarbital [PMID 19159669]; potassium chromate [PMID 22714537]; urethane [PMID 28818685]; valproic acid [PMID 23179753, 29154799].